PYGL: innate immunity interactions
Curated in InnateDB. Organism: Homo sapiens.

Complex of 7 interactors (physical association). anti tag coimmunoprecipitation, epithelial cell, embryonic kidney cell line, PMID 21903422
Complex of 9 interactors (physical association). anti tag coimmunoprecipitation, epithelial cell, embryonic kidney cell line, PMID 21903422
ZFP41 interacts with PYGL (physical association). anti tag coimmunoprecipitation, epithelial cell, embryonic kidney cell line, PMID 26186194